SynGO synapse annotation of Gabra6
GO-CAM causal activity model. Organism: Rattus norvegicus.
Rationale: GABA A alpha 6 subunit detection with immuno EM in Golgi cell terminals and mossy fiver terminals. Authors do not explicitly say whether immonereactivity is pre- or postsynaptic. However figures suggest both pre and post. 22/11/2017 Pim - The data presented in this paper shows clear localization to the synaptic specialization of GABA a1 and a6 subunits. However, as the expert noticed, whether this localization related to pre- or postsynaptic localization is not clear. The authors seem to spend an entire section in the discussion on this topic ("Comparison of the pre- and postembedding immunogold localization of receptors"): "However, in the postembedding method the surface of the ultrathin section is reacted and the particles can be displaced from the epitope(s) by -20 nm, which is greater than the width of the membrane. Therefore, the postembedding immunogold method is not reliable to determine the location of the epitope(s) in relation to the two faces of the plasma membrane. " Unfortunately, synapses are always immuno-negative with the pre-embedding method and synaptic observations were only made via postembedding. 23/11/2017 Pim - Based on the known transmembrane topology of the protein, the "integral component of ... membrane" term was chosen.. Experimental description: Nine female Wistar rats (120-200 gm) were anesthetized with Sagatal (pentobarbitone sodium, 220 mg/kg, i.p.) and perfused through the heart with 0.9% saline followed by the fixative containing 4% p-formaldehyde, 0.05% glutaraldehyde, and -0.2% picric acid dissolved in 0.1 M phos- phate buffer (PB), pH 7.4, for 7-15 min (Somogyi et al., 1989). After perfusion, the brains were removed and blocks from the vermis of the cerebellar cortex were cut out and washed in several changes of 0.1 M PB

Annotated activities:
1. activity of Gabra6 [PMID 8613776]
   occurs in: postsynaptic specialization membrane (part of GABA-ergic synapse (part of cerebellum)) [PMID 8613776]

Gene products: Gabra6